Relations of Homo sapiens KCNH2 in PhosphoSitePlus, through Pathway Commons

KCNH2 has its phosphorylation controlled by PRKACA [PMID 10488078, 10837251, 11953308, 18791070, 19651622, 21983960 and 8 more]; PRKCA [PMID 10488078, 10837251, 11953308, 22653970]; PRKD1 [PMID 23186163, 23312004, 29949809].